Research progress of Single-cell sequencing in Cutaneous T-cell lymphoma
Single-cell sequencing reveals the complexity of cutaneous T-cell lymphoma. Jun Du, et al. Discov Oncol. 2025 Dec;16(NA). PMC12748349, F2

Research progress of Single-cell sequencing in Cutaneous T-cell lymphoma. Numerous studies on CTCL utilizing single-cell sequencing have yielded noteworthy outcomes. The single-cell atlas furnishes us with useful insights into the subsets of CTCL and its clonal evolution. By analyzing copy number variations (CNVs), differentially expressed genes (DEGs), and various markers, we can shed light on the heterogeneity of CTCL. Additionally, by utilizing single-cell sequencing to perform component analysis of the immune microenvironment, we can discern the vital role different cells and signaling pathways play in maintaining the immune microenvironment of CTCL tumors

Possible Homo sapiens genes, matched automatically to the figure's text: WAS, IL7R, CCR7, CXCR4, CD7, S100A10, S100A4, TXNIP, GNLY, GZMA, IFNG
